A compound

Properties:
- Formula: C2H8NO4P
- Exact mass: 141.0191
- Mol weight: 141.06

Pathways:
- Phosphonate and phosphinate metabolism (map00440)

Name of this compound: (1S)-(2-Amino-1-hydroxyethyl)phosphonate
KEGG compound C23174

Cross-references:
- PubChem: 528799024
